Doxycycline - effect of drug on gene transcription

Organism: Plasmodium falciparum 3D7
Source: Malaria Parasite Metabolic Pathways (MPMP)

Roles in the map and the genes that fill them:
- PF3D7_1022700: phospholipid scramblase, plscr
- PF3D7_1301500: Plasmodium exported protein (PHISTa), unknown function
- PF3D7_0221800
- PF3D7_1138100: ubiquitin-related modifier 1, putative
- PF3D7_0506600
- PF3D7_1102400: phosphopantothenate-cysteine ligase, putative
- PF3D7_1206400: thiosulfate sulfurtransferase, putative
- PF3D7_1130800: armadillo repeat protein PF16, putative
- PF3D7_0601400
- PF3D7_0902400: serine/threonine protein kinase, FIKK family
- PF3D7_1458400: aminodeoxychorismate lyase
- PF3D7_1471000: RNA 3'-terminal phosphate cyclase-like protein, putative
- PF3D7_0217300: AP2S
- PF3D7_1451500: pre-mRNA-splicing factor CWF18, putative
- PF3D7_1301300
- PF3D7_0511600: apical rhoptry neck protein
- PF3D7_1313200: methionyl-tRNA formyltransferase, putative
- PF3D7_1253100: Plasmodium exported protein (PHISTa), unknown function
- PF3D7_1456000: AP2 domain transcription factorAP2-HC
- PF3D7_1341000
- PF3D7_0819100: BRIX domain, putative
- PF3D7_0602800: jmjc domain-containing protein 2, putative
- PF3D7_0731000
- PF3D7_1456200
- PF3D7_0506200
- PF3D7_1035000: U2 snRNA/tRNA pseudouridine synthase, putative
- PF3D7_0807700: serine protease DegP
- PF3D7_1420300: DNL-type zinc finger protein; hsp70-escort protein 1
- PF3D7_1339800: mitotic-spindle organizing protein 1, putative
- PF3D7_1349100: nucleoside diphosphate hydrolase, putative
- PF3D7_0317100: 6-cysteine protein
- PF3D7_0708300: EKC/KEOPS complex subunit BUD32
- PF3D7_0424900: Plasmodium exported protein (PHISTa), unknown function
- PF3D7_0208900: 6-cysteine protein
- PF3D7_0919500: major facilitator superfamily domain-containing protein, MFS3
- PF3D7_1139000
- PF3D7_1436900: histidine triad protein, putative
- PF3D7_0521800: afg1-like atpase, putative
- PF3D7_1355300: histone-lysine N-methyltransferase, putative
- PF3D7_0104700: apicomplexan amino acid transporter apiat9, putative
- PF3D7_0937800
- PF3D7_0101700: erythrocyte membrane protein 1 (PfEMP1), exon 2, pseudogene
- PF3D7_0400500
- PF3D7_0221500
- PF3D7_0700100
- PF3D7_1240200
- PF3D7_0620900
- PF3D7_0833100: rifin PIR protein
- PF3D7_1040400: rifin
- PF3D7_0114700: rifin PIR protein
- PF3D7_0401200: rifin
- PF3D7_0200800
- PF3D7_0714800
- PF3D7_1150100
- PF3D7_0713000: rifin PIR protein
- PF3D7_0425600
- PF3D7_1027600: meiotic recombination protein spo11-2, putative
- PF3D7_1254300: PIR protein stevor
- PF3D7_1240400: erythrocyte membrane protein 1, PfEMP1
- PF3D7_0413100: erythrocyte membrane protein 1, PfEMP1
- PF3D7_1300900: PIR protein stevor
- PF3D7_1371200
- PF3D7_1240700
- PF3D7_0421500
- PF3D7_0700200: PIR protein rifin
- PF3D7_1355400
- PF3D7_0303600: plasmoredoxin
- PF3D7_0600300
- PF3D7_1340800
- PF3D7_0113600
- PF3D7_1100700
- PF3D7_0424400: surface-associated interspersed protein 4.2 (SURFIN 4.2)
- PF3D7_0425700: rifin PIR protein
- PF3D7_0700300
- PF3D7_0200900
- PF3D7_0628100: hect domain-containing protein 1, putative
- PF3D7_0832400: PIR protein stevor
- PF3D7_0532900: PIR protein rifin
- PF3D7_1100400: rifin
- PF3D7_0937300
- PF3D7_0800100: erythrocyte membrane protein 1, PfEMP1
- PF3D7_0400100
- PF3D7_0500500: PIR protein rifin
- PF3D7_1040100: rifin
- PF3D7_0700800: Pfmc-2TM Maurer's cleft two transmembrane protein
- PF3D7_1301000
- PF3D7_0617600: PIR protein stevor
- PF3D7_1200300: PIR protein rifin
- PF3D7_0315200
- PF3D7_0304000
- PF3D7_1006100: CCR4-NOT transcription complex subunit 5, putative
- PF3D7_1400100
- PF3D7_1369800
- PF3D7_0617700: rifin PIR protein
- PF3D7_0402800
- PF3D7_1367800: secreted ookinete protein, putative
- PF3D7_0426000
- PF3D7_0702800
- PF3D7_0402700
- PF3D7_0631800: rifin
- PF3D7_0401000
- PF3D7_1400700: stevor PIR protein
- PF3D7_0100200
- PF3D7_1000100: erythrocyte membrane protein 1, PfEMP1
- PF3D7_1100800: Pfmc-2TM Maurer's cleft two transmembrane protein
- PF3D7_1369900
- PF3D7_0100800
- PF3D7_0421100: erythrocyte membrane protein 1, PfEMP1
- PF3D7_1254500: rifin
- PF3D7_1300600: rifin PIR protein
- PF3D7_0832500: PIR protein rifin
- PF3D7_0410100
- PF3D7_0400900: rifin
- PF3D7_0601700
- PF3D7_0403000
- PF3D7_0527800
- PF3D7_0324500: rifin
- PF3D7_1442600: sporozoite-specific transmembrane protein S6 TRAP-like protein
- PF3D7_0312700
- PF3D7_1370100

Category: Drug > Mode of action
